CCL16: innate immunity interactions
Curated in InnateDB. Organism: Homo sapiens.

CCL16 interacts with CCR1 (physical association). biochemical, PMID 11470772; biochemical, PMID 10910894; fluorescence technology, PMID 11470772; competition binding, PMID 11470772; unspecified method, PMID 11470772
CCR2 interacts with CCL16 (physical association). fluorescence technology, PMID 11470772; biochemical, PMID 11470772; competition binding, PMID 11470772; unspecified method, PMID 11470772
CCR5 interacts with CCL16 (physical association). fluorescence technology, PMID 11470772; competition binding, PMID 11470772; unspecified method, PMID 11470772